Curated chemical-gene interactions, Comparative Toxicogenomics Database
Organism: organism not stated

The compound affects the folding of protein:
- SNCA (PMID 11445065)

Compound: Dieldrin (MeSH D004026)
